Curated chemical-gene interactions, Comparative Toxicogenomics Database
Organism: Gymnogyps californianus

The compound results in increased expression of mRNA:
- ESR1, ESR2 (PMID 26372180)

Interactions in context:
- ESR2 protein alternative form affects the susceptibility to the compound (PMID 31926130)

Compound: o,p'-DDT (MeSH C016340)
